A compound

## Properties
Formula: C21H26O6
Exact mass: 374.1729
Mol weight: 374.43

This compound is Biondinin A.
KEGG compound C17848

## Cross-references
PubChem: 163311850
